Plagiocephaly
Organism: Homo sapiens
Source: DisGeNet, disease

Members (4):
FGFR3, TCF12, TWIST1, ZIC1